Organism: Synechococcus sp. (strain ATCC 27144 / PCC 6301 / SAUG 1402/1) (Anacystis nidulans)

Member: N-acetylmuramic acid 6-phosphate etherase, gene murQ (syc1533_d), UniProt Q5N1U7, EC 4.2.1.126
  N-acetyl-D-muramate 6-phosphate + H2O = N-acetyl-D-glucosamine 6-phosphate + (R)-lactate [RHEA:26410]
  Function: Specifically catalyzes the cleavage of the D-lactyl ether substituent of MurNAc 6-phosphate, producing GlcNAc 6-phosphate and D-lactate.
  Evidence for the pathway: by sequence model

Pathway: N-acetylmuramate degradation (amino-sugar metabolism) in Synechococcus sp. (strain ATCC 27144 / PCC 6301 / SAUG 1402/1) (Anacystis nidulans).
